Glycosphingolipid biosynthesis - lacto and neolacto series (part 1 of 2)
Source: KEGG, through Pathway Commons. Organism: Homo sapiens.
Linked maps: Sphingolipid metabolism
Genes (23): ABO, B3GALT1, B3GALT2, B3GALT5, B3GNT3, B3GNT5, B4GALT1, B4GALT2, B4GALT3, B4GALT4, B4GAT1, FUT1, FUT2, FUT3, FUT4, FUT5, FUT7, FUT9, GCNT2, ST3GAL3, ST3GAL4, ST3GAL6, ST8SIA1
Small molecules (58): 1-O-alkyl-2-O-arachidonoyl-sn-glycero-3-phosphocholine; 1-acylglycerophosphoinositol; 1-alkyl-sn-glycero-3-phosphoethanolamine; 2-acyl-sn-glycero-3-phosphocholine(1+); 4-Hydroxy-9-fluorenone; 5-methyl-3-isoxazolyl sulfate; 6,7-dimethyl-8-(1-D-ribityl)lumazine; 6,8-di-(3,3-dimethylallyl)chrysin; 6,8-diprenylnaringenin; 6-phospho-2-dehydro-D-gluconic acid; 6-phospho-beta-D-galactoside; Aricine; CMP; CMP-N-acetyl-beta-neuraminic acid; D-ribulose 5-phosphate; GDP; GDP-L-fucose; N-acetyl-beta-D-glucosaminyl-(1->3)-beta-D-galactosyl-(1->4)-beta-D-glucosylceramide(d18:1(4E)); UDP; UDP-D-galactose; UDP-N-acetyl-alpha-D-glucosamine; UDP-N-acetylgalactosamine; UDP-alpha-D-galactose; VI3NeuAc-nLc6Cer; alpha-D-Gal-(1->3)-[alpha-L-Fuc-(1->2)]-beta-D-Gal-(1->3)-[alpha-L-Fuc-(1->4)]-beta-D-GlcNAc-(1->3)-beta-D-Gal-(1->4)-beta-D-Glc-(1->1')-Cer; alpha-D-Gal-(1->3)-[alpha-L-Fuc-(1->2)]-beta-D-Gal-(1->4)-beta-D-GlcNAc-(1->3)-beta-D-Gal-(1->4)-beta-D-GlcNAc-(1->3)-beta-D-Gal-(1->4)-beta-D-Glc-(1<->1')-Cer; alpha-D-Gal-(1->3)-beta-D-Gal-(1->4)-beta-D-GlcNAc-(1->3)-beta-D-Gal-(1->4)-beta-D-Glc-(1<->1')-Cer; alpha-D-GalNAc-(1->3)-[alpha-L-Fuc-(1->2)]-beta-D-Gal-(1->3)-[alpha-L-Fuc-(1->4)]-beta-D-GlcNAc-(1->3)-beta-D-Gal-(1->4)-beta-D-Glc-(1->1')-Cer; alpha-D-GalNAc-(1->3)-[alpha-L-Fuc-(1->2)]-beta-D-Gal-(1->3)-beta-D-GlcNAc-(1->3)-beta-D-Gal-(1->4)-beta-D-Glc-(1->1')-Cer; alpha-D-GalNAc-(1->3)-[alpha-L-Fuc-(1->2)]-beta-D-Gal-(1->4)-beta-D-GlcNAc-(1->3)-beta-D-Gal-(1->4)-beta-D-GlcNAc-(1->3)-beta-D-Gal-(1->4)-beta-D-Glc-(1->1')-Cer; alpha-D-Galp-(1->3)-[alpha-L-Fucp-(1->2)]-beta-D-Galp-(1->3)-beta-D-GlcpNAc-(1->3)-beta-D-Galp-(1->4)-beta-D-Glcp-(1->1')-Cer; alpha-D-Galp-(1->3)-[alpha-L-Fucp-(1->2)]-beta-D-Galp-(1->4)-beta-D-GlcpNAc-(1->3)-beta-D-Galp-(1->4)-beta-D-Glcp-(1->1')-Cer; alpha-Fuc-(1->2)-[alpha-Fuc-(1->2)-beta-Gal-(1->3)-alpha-GalNAc-(1->3)]-beta-Gal-(1->4)-beta-GlcNAc-(1->3)-beta-Gal-(1->4)-beta-Glc-(1<->1')-Cer; alpha-GalNAc-(1->3)-[alpha-Fuc-(1->2)]-beta-Gal-(1->3)-alpha-GalNAc-(1->3)-[alpha-Fuc-(1->2)]-beta-Gal-(1->4)-beta-GlcNAc-(1->3)-beta-Gal-(1->4)-beta-Glc-(1->1')-Cer; alpha-L-Fuc-(1->2)-beta-D-Gal-(1->3)-[alpha-L-Fuc-(1->4)]-beta-D-GlcNAc-(1->3)-beta-D-Gal-(1->4)-beta-D-Glc-(1->1')-Cer; alpha-L-Fuc-(1->2)-beta-D-Gal-(1->3)-beta-D-GlcNAc-(1->3)-beta-D-Gal-(1->4)-beta-D-Glc-(1->1')-Cer; alpha-L-Fuc-(1->2)-beta-D-Gal-(1->4)-[alpha-L-Fuc-(1->3)]-beta-D-GlcNAc-(1->3)-beta-D-Gal-(1->4)-beta-D-Glc-(1->1')-Cer; alpha-L-Fuc-(1->2)-beta-D-Gal-(1->4)-beta-D-GlcNAc-(1->3)-[alpha-L-Fuc-(1->2)-beta-D-Gal-(1->4)-beta-D-GlcNAc-(1->6)]-beta-D-Gal-(1->4)-beta-D-GlcNAc-(1->3)-beta-D-Gal-(1->4)-beta-D-Glc-(1<->1')-Cer; alpha-L-Fuc-(1->2)-beta-D-Gal-(1->4)-beta-D-GlcNAc-(1->3)-beta-D-Gal-(1->4)-beta-D-Glc-(1->1')-Cer; alpha-L-Fuc-(1->2)-beta-D-Gal-(1->4)-beta-D-GlcNAc-(1->3)-beta-D-Gal-(1->4)-beta-D-GlcNAc-(1->3)-beta-D-Gal-(1->4)-beta-D-Glc-(1->1')-Cer; alpha-Neu5Ac-(2->3)-beta-D-Gal (1->4)-[alpha-L-Fuc-(1->3)]-beta-D-GlcNAc-(1->3)-beta-D-Gal-(1->4)-beta-D-Glc-(1<->1')-Cer; alpha-Neup5NAc-(2->3)-beta-D-Galp-(1->4)-beta-D-GlcpNAc-(1->3)-beta-D-Galp-(1->4)-beta-D-Glcp-(1<->1')-Cer; barbituric acid; bellidifolin; beta-D-Gal-(1->3)-beta-D-GlcNAc-(1->3)-beta-D-Gal-(1->4)-beta-D-Glc-(1<->1')-Cer; beta-D-Gal-(1->4)-beta-D-GlcNAc-(1->3)-[alpha-L-Fuc-(1->2)-beta-D-Gal-(1->4)-beta-D-GlcNAc-(1->6)]-beta-D-Gal-(1->4)-beta-D-GlcNAc-(1->3)-beta-D-Gal-(1->4)-beta-D-Glc-(1<->1')-Cer; beta-D-Gal-(1->4)-beta-D-GlcNAc-(1->3)-[beta-D-Gal-(1->4)-beta-D-GlcNAc-(1->6)]-beta-D-Gal-(1->4)-beta-D-GlcNAc-(1->3)-beta-D-Gal-(1->4)-beta-D-Glc-(1<->1')-Cer; beta-D-Gal-(1->4)-beta-D-GlcNAc-(1->3)-[beta-D-GlcNAc-(1->6)]-beta-D-Gal-(1->4)-beta-D-GlcNAc-(1->3)-beta-D-Gal-(1->4)-beta-D-Glc-(1<->1')-Cer; beta-D-Gal-(1->4)-beta-D-GlcNAc-(1->3)-beta-D-Gal-(1->4)-beta-D-GlcNAc-(1->3)-beta-D-Gal-(1->4)-beta-D-Glc-(1<->1')-Cer; beta-D-GlcpNAc-(1->3)-beta-D-Galp-(1->4)-beta-D-GlcpNAc-(1->3)-beta-D-Galp-(1->4)-beta-D-Glcp-(1<->1')-Cer; beta-D-galactosyl-(1->4)-N-acetyl-beta-D-glucosaminyl-(1->3)-beta-D-galactosyl-(1->4)-beta-D-glucosylceramide; cobalt atom; cytidine 5'-monophosphate; deserpidine; nLc8Cer; prostaglandin C1; quinoline; spermine
Pathway Commons derived these pairs by rule from the database's reactions. Any PMIDs belong to those reactions, and may not test the pair.

Network:
- ABO catalyses a step that precedes the step catalysed by B3GALT1, B3GALT2, B3GALT5, B3GNT5, B4GALT1, B4GALT2, B4GALT3, B4GALT4, B4GAT1, FUT1, FUT2, FUT4, FUT5, FUT9, ST3GAL3, ST3GAL4, ST3GAL6; B3GNT3 [PMID 2121736, 10072769, 11421346, 12198488]; FUT3 [PMID 1977660, 2121736, 11421346, 12198488, 12424536, 12493760].
- B3GALT1 catalyses a step that precedes the step catalysed by ABO, B3GALT5, B3GNT5, B4GALT3, FUT1, ST3GAL4; FUT2 [PMID 804484, 6588382, 7876235, 7912436, 9219535, 9299444 and 3 more]; ST3GAL3 [PMID 8333853, 9582303, 10212226, 12222957].
- B3GALT2 catalyses a step that precedes the step catalysed by ABO, B3GALT5, B3GNT5, B4GALT3, FUT1, ST3GAL4; FUT2 [PMID 7876235, 7912436, 9219535, 9299444, 9582303, 10212226 and 1 more]; ST3GAL3 [PMID 8333853, 9582303, 10212226, 12222957].
- B3GALT5 catalyses a step that precedes the step catalysed by ABO, B3GALT1, B3GALT2, B3GNT5, B4GALT1, B4GALT2, B4GALT3, B4GALT4, ST3GAL4; FUT1 [PMID 10837462, 18685093]; FUT2 [PMID 804484, 3349045, 6588382, 7876235, 7912436, 9219535 and 7 more]; ST3GAL3 [PMID 3349045, 8333853, 9582303, 10212226, 12222957, 35508452].
- Each of B3GNT3, B4GAT1 catalyses a step that precedes the step catalysed by ABO, B3GALT5, B3GNT5, B4GALT3, B4GALT4; B4GALT1 [PMID 1903938, 3094506, 3144273, 9405390, 9405606, 9435216 and 6 more].
- B3GNT5 catalyses a step that precedes the step catalysed by ABO, B4GAT1, FUT1, FUT2, FUT4, FUT5, FUT9, GCNT2, ST3GAL6; B3GALT5 [PMID 3349045, 11283017]; B3GNT3 [PMID 10072769]; B4GALT3 [PMID 9405390, 11283017].
- B4GALT1 catalyses a step that precedes the step catalysed by ABO, B3GALT5, B3GNT5, B4GALT3, FUT4, FUT5; B3GNT3, B4GAT1 [PMID 1903938, 3094506, 3144273, 9405390, 9405606, 9435216 and 6 more]; FUT1 [PMID 2118655, 12763019]; FUT2 [PMID 11947697, 35508452]; FUT9 [PMID 10386598, 12763019]; GCNT2 [PMID 8449405, 11739194, 12763019]; ST3GAL6 [PMID 9857011, 10206952].
- B4GALT2 catalyses a step that precedes the step catalysed by ABO, B3GALT5, B3GNT3, B3GNT5, B4GALT3, B4GAT1, FUT4, FUT5; FUT1 [PMID 2118655, 9405390]; FUT2 [PMID 9405390, 35508452]; FUT9 [PMID 9405390, 10386598]; ST3GAL6 [PMID 9405390, 10206952].
- B4GALT3 catalyses a step that precedes the step catalysed by ABO, B3GALT1, B3GALT2, B3GALT5, B3GNT3, B3GNT5, B4GALT1, B4GALT2, B4GALT4, B4GAT1, FUT2, FUT4, FUT5, GCNT2; FUT1 [PMID 2118655, 9405390]; FUT9 [PMID 9405390, 10386598]; ST3GAL6 [PMID 9405390, 10206952].
- B4GALT4 catalyses a step that precedes the step catalysed by ABO, B3GALT5, B3GNT3, B3GNT5, B4GALT3, B4GAT1, FUT1, FUT2, FUT4, FUT5, FUT9, GCNT2; ST3GAL6 [PMID 9792633, 10206952].
- FUT1 catalyses a step that precedes the step catalysed by ABO [PMID 2118655, 2121736, 2333095, 8631849, 9226185, 9299444 and 4 more]; FUT3 [PMID 1977660, 2118655]; FUT4, FUT5, FUT7; FUT9 [PMID 2118655, 10386598].
- FUT2 catalyses a step that precedes the step catalysed by ABO [PMID 2121736, 6588382, 7876235]; FUT3 [PMID 1977660, 6588382, 7876235, 8240337, 35508452]; FUT4, FUT5, FUT7, FUT9.
- FUT3 catalyses a step that precedes the step catalysed by FUT1, FUT4, FUT5, FUT7, FUT9; FUT2 [PMID 1977660, 7876235, 8240337, 9219535].
- FUT4 catalyses a step that precedes the step catalysed by FUT5, FUT9, ST3GAL6.
- FUT5 catalyses a step that precedes the step catalysed by FUT1, FUT3, FUT4, FUT7, FUT9, ST3GAL6; FUT2 [PMID 1702034, 1716630, 1740457, 7876235, 9219535, 12107078 and 1 more].
- FUT9 catalyses a step that precedes the step catalysed by FUT1, FUT3, FUT4, FUT5, FUT7, ST3GAL6; FUT2 [PMID 1702034, 1716630, 1740457, 7876235, 9219535, 12107078 and 1 more].
- GCNT2 catalyses a step that precedes the step catalysed by ABO, B3GALT5, B3GNT5, B4GALT3.
- ST3GAL3 catalyses a step that precedes the step catalysed by FUT3 [PMID 1520296, 1740457, 1977660, 8207002, 8288606, 8333853 and 6 more]; FUT5 [PMID 1520296, 1740457, 1977660, 8207002, 8288606, 8333853 and 5 more]; ST3GAL6; ST8SIA1 [PMID 1606358, 8706663, 22735313].
- ST3GAL4 catalyses a step that precedes the step catalysed by FUT3 [PMID 1520296, 1740457, 1977660, 8207002, 8288606, 8333853 and 4 more]; FUT5 [PMID 1520296, 1740457, 1977660, 7901202, 8207002, 8288606 and 6 more]; ST3GAL6, ST8SIA1.
- ST3GAL6 catalyses a step that precedes the step catalysed by FUT4, ST3GAL3, ST3GAL4, ST8SIA1; FUT5, FUT7 [PMID 1520296, 1740457, 1977660, 8207002, 8288606, 8333853 and 4 more]; FUT9 [PMID 10206952, 10386598].
- ST8SIA1 catalyses a step that precedes the step catalysed by ST3GAL3, ST3GAL4, ST3GAL6.
- Each of nLc8Cer, 5-methyl-3-isoxazolyl sulfate, deserpidine, cobalt atom is consumed under control of FUT4, FUT5, FUT9.
- Each of UDP-N-acetylgalactosamine, D-ribulose 5-phosphate, UDP is consumed under control of ABO.
- Each of UDP-D-galactose, UDP-alpha-D-galactose is consumed under control of ABO, B3GALT1, B3GALT2, B3GALT5, B3GNT5, B4GALT1, B4GALT2, B4GALT3, B4GALT4.
- beta-D-GlcpNAc-(1->3)-beta-D-Galp-(1->4)-beta-D-GlcpNAc-(1->3)-beta-D-Galp-(1->4)-beta-D-Glcp-(1<->1')-Cer is consumed under control of B4GALT1, B4GALT3, B4GALT4.
- Each of spermine, alpha-D-Gal-(1->3)-beta-D-Gal-(1->4)-beta-D-GlcNAc-(1->3)-beta-D-Gal-(1->4)-beta-D-Glc-(1<->1')-Cer is consumed under control of ABO, FUT1, FUT2.
- UDP-N-acetyl-alpha-D-glucosamine is consumed under control of B3GNT3, B4GAT1, GCNT2.
- Each of barbituric acid, 2-acyl-sn-glycero-3-phosphocholine(1+), quinoline, alpha-L-Fuc-(1->2)-beta-D-Gal-(1->4)-beta-D-GlcNAc-(1->3)-[alpha-L-Fuc-(1->2)-beta-D-Gal-(1->4)-beta-D-GlcNAc-(1->6)]-beta-D-Gal-(1->4)-beta-D-GlcNAc-(1->3)-beta-D-Gal-(1->4)-beta-D-Glc-(1<->1')-Cer, beta-D-Gal-(1->4)-beta-D-GlcNAc-(1->3)-[beta-D-Gal-(1->4)-beta-D-GlcNAc-(1->6)]-beta-D-Gal-(1->4)-beta-D-GlcNAc-(1->3)-beta-D-Gal-(1->4)-beta-D-Glc-(1<->1')-Cer, beta-D-Gal-(1->4)-beta-D-GlcNAc-(1->3)-[alpha-L-Fuc-(1->2)-beta-D-Gal-(1->4)-beta-D-GlcNAc-(1->6)]-beta-D-Gal-(1->4)-beta-D-GlcNAc-(1->3)-beta-D-Gal-(1->4)-beta-D-Glc-(1<->1')-Cer is consumed under control of FUT1, FUT2.
- CMP-N-acetyl-beta-neuraminic acid is consumed under control of ST3GAL3, ST3GAL4, ST3GAL6, ST8SIA1.
- 1-acylglycerophosphoinositol is consumed under control of FUT3, FUT5.
- beta-D-galactosyl-(1->4)-N-acetyl-beta-D-glucosaminyl-(1->3)-beta-D-galactosyl-(1->4)-beta-D-glucosylceramide is consumed under control of ABO, B3GNT3, B4GAT1, FUT1, FUT2, FUT4, FUT5; FUT9 [PMID 10386598]; ST3GAL6 [PMID 10206952].
- GDP-L-fucose is consumed under control of FUT1, FUT2, FUT3, FUT4, FUT5, FUT7, FUT9.
- N-acetyl-beta-D-glucosaminyl-(1->3)-beta-D-galactosyl-(1->4)-beta-D-glucosylceramide(d18:1(4E)) is consumed under control of B3GALT1, B3GALT2, B3GALT5, B3GNT5, B4GALT1, B4GALT2, B4GALT3, B4GALT4.
- beta-D-Gal-(1->3)-beta-D-GlcNAc-(1->3)-beta-D-Gal-(1->4)-beta-D-Glc-(1<->1')-Cer is consumed under control of ABO, FUT1, ST3GAL3, ST3GAL4; FUT2 [PMID 804484].
- Each of cytidine 5'-monophosphate, 6-phospho-2-dehydro-D-gluconic acid is consumed under control of ST3GAL6.
- 6,8-di-(3,3-dimethylallyl)chrysin is consumed under control of FUT4, FUT5, FUT9, ST3GAL6.
- alpha-Fuc-(1->2)-[alpha-Fuc-(1->2)-beta-Gal-(1->3)-alpha-GalNAc-(1->3)]-beta-Gal-(1->4)-beta-GlcNAc-(1->3)-beta-Gal-(1->4)-beta-Glc-(1<->1')-Cer is consumed under control of ABO [PMID 2121736, 11421346, 12198488].
- Each of alpha-D-Galp-(1->3)-[alpha-L-Fucp-(1->2)]-beta-D-Galp-(1->3)-beta-D-GlcpNAc-(1->3)-beta-D-Galp-(1->4)-beta-D-Glcp-(1->1')-Cer, alpha-D-GalNAc-(1->3)-[alpha-L-Fuc-(1->2)]-beta-D-Gal-(1->3)-beta-D-GlcNAc-(1->3)-beta-D-Gal-(1->4)-beta-D-Glc-(1->1')-Cer is consumed under control of FUT3 [PMID 1977660, 12424536, 12493760]; FUT5.
- Each of alpha-L-Fuc-(1->2)-beta-D-Gal-(1->4)-beta-D-GlcNAc-(1->3)-beta-D-Gal-(1->4)-beta-D-Glc-(1->1')-Cer, alpha-L-Fuc-(1->2)-beta-D-Gal-(1->4)-beta-D-GlcNAc-(1->3)-beta-D-Gal-(1->4)-beta-D-GlcNAc-(1->3)-beta-D-Gal-(1->4)-beta-D-Glc-(1->1')-Cer is consumed under control of ABO [PMID 2121736, 11421346, 12198488]; FUT4, FUT5; FUT9 [PMID 10386598].
- alpha-L-Fuc-(1->2)-beta-D-Gal-(1->3)-beta-D-GlcNAc-(1->3)-beta-D-Gal-(1->4)-beta-D-Glc-(1->1')-Cer is consumed under control of ABO, FUT3, FUT5.
- alpha-Neup5NAc-(2->3)-beta-D-Galp-(1->4)-beta-D-GlcpNAc-(1->3)-beta-D-Galp-(1->4)-beta-D-Glcp-(1<->1')-Cer is consumed under control of FUT5, FUT7, ST8SIA1; FUT9 [PMID 10386598].
- beta-D-Gal-(1->4)-beta-D-GlcNAc-(1->3)-beta-D-Gal-(1->4)-beta-D-GlcNAc-(1->3)-beta-D-Gal-(1->4)-beta-D-Glc-(1<->1')-Cer is consumed under control of B3GNT3, B4GAT1, FUT1, FUT2, FUT4, FUT5, FUT9, GCNT2, ST3GAL6.
- nLc8Cer is used to produce cobalt atom.
- UDP-N-acetylgalactosamine is used to produce UDP, alpha-D-GalNAc-(1->3)-[alpha-L-Fuc-(1->2)]-beta-D-Gal-(1->4)-beta-D-GlcNAc-(1->3)-beta-D-Gal-(1->4)-beta-D-GlcNAc-(1->3)-beta-D-Gal-(1->4)-beta-D-Glc-(1->1')-Cer, alpha-GalNAc-(1->3)-[alpha-Fuc-(1->2)]-beta-Gal-(1->3)-alpha-GalNAc-(1->3)-[alpha-Fuc-(1->2)]-beta-Gal-(1->4)-beta-GlcNAc-(1->3)-beta-Gal-(1->4)-beta-Glc-(1->1')-Cer, bellidifolin.
- UDP-D-galactose is used to produce UDP, alpha-D-Galp-(1->3)-[alpha-L-Fucp-(1->2)]-beta-D-Galp-(1->3)-beta-D-GlcpNAc-(1->3)-beta-D-Galp-(1->4)-beta-D-Glcp-(1->1')-Cer, alpha-D-Galp-(1->3)-[alpha-L-Fucp-(1->2)]-beta-D-Galp-(1->4)-beta-D-GlcpNAc-(1->3)-beta-D-Galp-(1->4)-beta-D-Glcp-(1->1')-Cer, beta-D-Gal-(1->3)-beta-D-GlcNAc-(1->3)-beta-D-Gal-(1->4)-beta-D-Glc-(1<->1')-Cer, beta-D-Gal-(1->4)-beta-D-GlcNAc-(1->3)-beta-D-Gal-(1->4)-beta-D-GlcNAc-(1->3)-beta-D-Gal-(1->4)-beta-D-Glc-(1<->1')-Cer, beta-D-galactosyl-(1->4)-N-acetyl-beta-D-glucosaminyl-(1->3)-beta-D-galactosyl-(1->4)-beta-D-glucosylceramide.
- beta-D-GlcpNAc-(1->3)-beta-D-Galp-(1->4)-beta-D-GlcpNAc-(1->3)-beta-D-Galp-(1->4)-beta-D-Glcp-(1<->1')-Cer is used to produce UDP, beta-D-Gal-(1->4)-beta-D-GlcNAc-(1->3)-beta-D-Gal-(1->4)-beta-D-GlcNAc-(1->3)-beta-D-Gal-(1->4)-beta-D-Glc-(1<->1')-Cer.
- spermine is used to produce UDP-alpha-D-galactose, alpha-D-Galp-(1->3)-[alpha-L-Fucp-(1->2)]-beta-D-Galp-(1->3)-beta-D-GlcpNAc-(1->3)-beta-D-Galp-(1->4)-beta-D-Glcp-(1->1')-Cer, beta-D-Gal-(1->3)-beta-D-GlcNAc-(1->3)-beta-D-Gal-(1->4)-beta-D-Glc-(1<->1')-Cer.
- UDP-N-acetyl-alpha-D-glucosamine is used to produce 6-phospho-beta-D-galactoside, UDP, beta-D-Gal-(1->4)-beta-D-GlcNAc-(1->3)-[beta-D-GlcNAc-(1->6)]-beta-D-Gal-(1->4)-beta-D-GlcNAc-(1->3)-beta-D-Gal-(1->4)-beta-D-Glc-(1<->1')-Cer, beta-D-GlcpNAc-(1->3)-beta-D-Galp-(1->4)-beta-D-GlcpNAc-(1->3)-beta-D-Galp-(1->4)-beta-D-Glcp-(1<->1')-Cer.
- barbituric acid is used to produce GDP, alpha-Fuc-(1->2)-[alpha-Fuc-(1->2)-beta-Gal-(1->3)-alpha-GalNAc-(1->3)]-beta-Gal-(1->4)-beta-GlcNAc-(1->3)-beta-Gal-(1->4)-beta-Glc-(1<->1')-Cer.
- CMP-N-acetyl-beta-neuraminic acid is used to produce 1-acylglycerophosphoinositol, 4-Hydroxy-9-fluorenone, 6-phospho-2-dehydro-D-gluconic acid, CMP, VI3NeuAc-nLc6Cer, alpha-Neup5NAc-(2->3)-beta-D-Galp-(1->4)-beta-D-GlcpNAc-(1->3)-beta-D-Galp-(1->4)-beta-D-Glcp-(1<->1')-Cer, cytidine 5'-monophosphate.
- 1-acylglycerophosphoinositol is used to produce 1-alkyl-sn-glycero-3-phosphoethanolamine, GDP.
- 2-acyl-sn-glycero-3-phosphocholine(1+) is used to produce GDP-L-fucose, alpha-L-Fuc-(1->2)-beta-D-Gal-(1->4)-beta-D-GlcNAc-(1->3)-[alpha-L-Fuc-(1->2)-beta-D-Gal-(1->4)-beta-D-GlcNAc-(1->6)]-beta-D-Gal-(1->4)-beta-D-GlcNAc-(1->3)-beta-D-Gal-(1->4)-beta-D-Glc-(1<->1')-Cer, beta-D-Gal-(1->4)-beta-D-GlcNAc-(1->3)-[beta-D-Gal-(1->4)-beta-D-GlcNAc-(1->6)]-beta-D-Gal-(1->4)-beta-D-GlcNAc-(1->3)-beta-D-Gal-(1->4)-beta-D-Glc-(1<->1')-Cer.
- beta-D-galactosyl-(1->4)-N-acetyl-beta-D-glucosaminyl-(1->3)-beta-D-galactosyl-(1->4)-beta-D-glucosylceramide is used to produce 1-O-alkyl-2-O-arachidonoyl-sn-glycero-3-phosphocholine, CMP, GDP, UDP, beta-D-GlcpNAc-(1->3)-beta-D-Galp-(1->4)-beta-D-GlcpNAc-(1->3)-beta-D-Galp-(1->4)-beta-D-Glcp-(1<->1')-Cer, cytidine 5'-monophosphate; alpha-L-Fuc-(1->2)-beta-D-Gal-(1->4)-beta-D-GlcNAc-(1->3)-beta-D-Gal-(1->4)-beta-D-Glc-(1->1')-Cer [PMID 2118655]; alpha-Neup5NAc-(2->3)-beta-D-Galp-(1->4)-beta-D-GlcpNAc-(1->3)-beta-D-Galp-(1->4)-beta-D-Glcp-(1<->1')-Cer [PMID 10206952]; alpha-D-Gal-(1->3)-beta-D-Gal-(1->4)-beta-D-GlcNAc-(1->3)-beta-D-Gal-(1->4)-beta-D-Glc-(1<->1')-Cer [PMID 12855703].
- GDP-L-fucose is used to produce 1-O-alkyl-2-O-arachidonoyl-sn-glycero-3-phosphocholine, 1-alkyl-sn-glycero-3-phosphoethanolamine, 2-acyl-sn-glycero-3-phosphocholine(1+), 5-methyl-3-isoxazolyl sulfate, 6,7-dimethyl-8-(1-D-ribityl)lumazine, 6,8-di-(3,3-dimethylallyl)chrysin, 6,8-diprenylnaringenin, Aricine, D-ribulose 5-phosphate, GDP, alpha-D-Gal-(1->3)-[alpha-L-Fuc-(1->2)]-beta-D-Gal-(1->3)-[alpha-L-Fuc-(1->4)]-beta-D-GlcNAc-(1->3)-beta-D-Gal-(1->4)-beta-D-Glc-(1->1')-Cer, alpha-D-GalNAc-(1->3)-[alpha-L-Fuc-(1->2)]-beta-D-Gal-(1->3)-[alpha-L-Fuc-(1->4)]-beta-D-GlcNAc-(1->3)-beta-D-Gal-(1->4)-beta-D-Glc-(1->1')-Cer, alpha-D-Galp-(1->3)-[alpha-L-Fucp-(1->2)]-beta-D-Galp-(1->3)-beta-D-GlcpNAc-(1->3)-beta-D-Galp-(1->4)-beta-D-Glcp-(1->1')-Cer, alpha-D-Galp-(1->3)-[alpha-L-Fucp-(1->2)]-beta-D-Galp-(1->4)-beta-D-GlcpNAc-(1->3)-beta-D-Galp-(1->4)-beta-D-Glcp-(1->1')-Cer, alpha-Fuc-(1->2)-[alpha-Fuc-(1->2)-beta-Gal-(1->3)-alpha-GalNAc-(1->3)]-beta-Gal-(1->4)-beta-GlcNAc-(1->3)-beta-Gal-(1->4)-beta-Glc-(1<->1')-Cer, alpha-L-Fuc-(1->2)-beta-D-Gal-(1->3)-[alpha-L-Fuc-(1->4)]-beta-D-GlcNAc-(1->3)-beta-D-Gal-(1->4)-beta-D-Glc-(1->1')-Cer, alpha-L-Fuc-(1->2)-beta-D-Gal-(1->3)-beta-D-GlcNAc-(1->3)-beta-D-Gal-(1->4)-beta-D-Glc-(1->1')-Cer, alpha-L-Fuc-(1->2)-beta-D-Gal-(1->4)-[alpha-L-Fuc-(1->3)]-beta-D-GlcNAc-(1->3)-beta-D-Gal-(1->4)-beta-D-Glc-(1->1')-Cer, alpha-L-Fuc-(1->2)-beta-D-Gal-(1->4)-beta-D-GlcNAc-(1->3)-[alpha-L-Fuc-(1->2)-beta-D-Gal-(1->4)-beta-D-GlcNAc-(1->6)]-beta-D-Gal-(1->4)-beta-D-GlcNAc-(1->3)-beta-D-Gal-(1->4)-beta-D-Glc-(1<->1')-Cer, alpha-L-Fuc-(1->2)-beta-D-Gal-(1->4)-beta-D-GlcNAc-(1->3)-beta-D-Gal-(1->4)-beta-D-Glc-(1->1')-Cer, alpha-L-Fuc-(1->2)-beta-D-Gal-(1->4)-beta-D-GlcNAc-(1->3)-beta-D-Gal-(1->4)-beta-D-GlcNAc-(1->3)-beta-D-Gal-(1->4)-beta-D-Glc-(1->1')-Cer, alpha-Neu5Ac-(2->3)-beta-D-Gal (1->4)-[alpha-L-Fuc-(1->3)]-beta-D-GlcNAc-(1->3)-beta-D-Gal-(1->4)-beta-D-Glc-(1<->1')-Cer, beta-D-Gal-(1->4)-beta-D-GlcNAc-(1->3)-[alpha-L-Fuc-(1->2)-beta-D-Gal-(1->4)-beta-D-GlcNAc-(1->6)]-beta-D-Gal-(1->4)-beta-D-GlcNAc-(1->3)-beta-D-Gal-(1->4)-beta-D-Glc-(1<->1')-Cer, cobalt atom, deserpidine, prostaglandin C1.
- N-acetyl-beta-D-glucosaminyl-(1->3)-beta-D-galactosyl-(1->4)-beta-D-glucosylceramide(d18:1(4E)) is used to produce beta-D-galactosyl-(1->4)-N-acetyl-beta-D-glucosaminyl-(1->3)-beta-D-galactosyl-(1->4)-beta-D-glucosylceramide [PMID 10072769]; UDP, beta-D-Gal-(1->3)-beta-D-GlcNAc-(1->3)-beta-D-Gal-(1->4)-beta-D-Glc-(1<->1')-Cer.
- beta-D-Gal-(1->3)-beta-D-GlcNAc-(1->3)-beta-D-Gal-(1->4)-beta-D-Glc-(1<->1')-Cer is used to produce 1-acylglycerophosphoinositol, CMP, GDP, UDP, alpha-L-Fuc-(1->2)-beta-D-Gal-(1->3)-beta-D-GlcNAc-(1->3)-beta-D-Gal-(1->4)-beta-D-Glc-(1->1')-Cer, cytidine 5'-monophosphate, spermine.
- Each of cytidine 5'-monophosphate, 6-phospho-2-dehydro-D-gluconic acid is used to produce 6,8-di-(3,3-dimethylallyl)chrysin, CMP-N-acetyl-beta-neuraminic acid.
- quinoline is used to produce D-ribulose 5-phosphate.
- D-ribulose 5-phosphate is used to produce UDP, bellidifolin.
- UDP is used to produce UDP-alpha-D-galactose, beta-D-Gal-(1->3)-beta-D-GlcNAc-(1->3)-beta-D-Gal-(1->4)-beta-D-Glc-(1<->1')-Cer, beta-D-galactosyl-(1->4)-N-acetyl-beta-D-glucosaminyl-(1->3)-beta-D-galactosyl-(1->4)-beta-D-glucosylceramide.
- 5-methyl-3-isoxazolyl sulfate is used to produce Aricine.
- 6,8-di-(3,3-dimethylallyl)chrysin is used to produce 6-phospho-2-dehydro-D-gluconic acid, cytidine 5'-monophosphate, prostaglandin C1.
- deserpidine is used to produce 6,8-diprenylnaringenin.
- cobalt atom is used to produce deserpidine.
- alpha-Fuc-(1->2)-[alpha-Fuc-(1->2)-beta-Gal-(1->3)-alpha-GalNAc-(1->3)]-beta-Gal-(1->4)-beta-GlcNAc-(1->3)-beta-Gal-(1->4)-beta-Glc-(1<->1')-Cer is used to produce UDP; alpha-GalNAc-(1->3)-[alpha-Fuc-(1->2)]-beta-Gal-(1->3)-alpha-GalNAc-(1->3)-[alpha-Fuc-(1->2)]-beta-Gal-(1->4)-beta-GlcNAc-(1->3)-beta-Gal-(1->4)-beta-Glc-(1->1')-Cer [PMID 2121736, 11421346, 12198488].
- alpha-D-Galp-(1->3)-[alpha-L-Fucp-(1->2)]-beta-D-Galp-(1->3)-beta-D-GlcpNAc-(1->3)-beta-D-Galp-(1->4)-beta-D-Glcp-(1->1')-Cer is used to produce GDP, alpha-D-Gal-(1->3)-[alpha-L-Fuc-(1->2)]-beta-D-Gal-(1->3)-[alpha-L-Fuc-(1->4)]-beta-D-GlcNAc-(1->3)-beta-D-Gal-(1->4)-beta-D-Glc-(1->1')-Cer.
- alpha-L-Fuc-(1->2)-beta-D-Gal-(1->4)-beta-D-GlcNAc-(1->3)-beta-D-Gal-(1->4)-beta-D-Glc-(1->1')-Cer is used to produce GDP, UDP, alpha-D-Galp-(1->3)-[alpha-L-Fucp-(1->2)]-beta-D-Galp-(1->4)-beta-D-GlcpNAc-(1->3)-beta-D-Galp-(1->4)-beta-D-Glcp-(1->1')-Cer; alpha-L-Fuc-(1->2)-beta-D-Gal-(1->4)-[alpha-L-Fuc-(1->3)]-beta-D-GlcNAc-(1->3)-beta-D-Gal-(1->4)-beta-D-Glc-(1->1')-Cer [PMID 10386598].